Curated chemical-gene interactions, Comparative Toxicogenomics Database
Organism: Homo sapiens

Interactions in context:
- the compound inhibits the reaction [SLC22A2 protein results in increased uptake of 4-(4-dimethylaminostyryl)-1-methylpyridinium] (PMID 21599003)

Compound: Antazoline (MeSH D000865)
